Organism: Mus musculus

Ligands in cell-cell communication lists:
1. Slc17a6+Gls: listed by CellChatDB v2; Glutamate signalling; non-protein signaling; PMID 24155668, 31776169, 32594024
2. Slc17a6+Gls2: listed by CellChatDB v2; Glutamate signalling; non-protein signaling; PMID 24155668, 31776169, 32594024
3. Slc17a7+Gls: listed by CellChatDB v2; Glutamate signalling; non-protein signaling; PMID 24155668, 31776169, 32594024
4. Slc17a7+Gls2: listed by CellChatDB v2; Glutamate signalling; non-protein signaling; PMID 24155668, 31776169, 32594024
5. Slc17a8+Gls: listed by CellChatDB v2; Glutamate signalling; non-protein signaling; PMID 24155668, 31776169, 32594024
6. Slc17a8+Gls2: listed by CellChatDB v2; Glutamate signalling; non-protein signaling; PMID 24155668, 31776169, 32594024
7. Slc1a1+Gls: listed by CellChatDB v2; Glutamate signalling; non-protein signaling; PMID 24155668, 31776169, 32594024
8. Slc1a1+Gls2: listed by CellChatDB v2; Glutamate signalling; non-protein signaling; PMID 24155668, 31776169, 32594024
9. Slc1a2+Gls: listed by CellChatDB v2; Glutamate signalling; non-protein signaling; PMID 24155668, 31776169, 32594024
10. Slc1a2+Gls2: listed by CellChatDB v2; Glutamate signalling; non-protein signaling; PMID 24155668, 31776169, 32594024
11. Slc1a3+Gls: listed by CellChatDB v2; Glutamate signalling; non-protein signaling; PMID 24155668, 31776169, 32594024
12. Slc1a3+Gls2: listed by CellChatDB v2; Glutamate signalling; non-protein signaling; PMID 24155668, 31776169, 32594024
13. Slc1a6+Gls: listed by CellChatDB v2; Glutamate signalling; non-protein signaling; PMID 24155668, 31776169, 32594024
14. Slc1a6+Gls2: listed by CellChatDB v2; Glutamate signalling; non-protein signaling; PMID 24155668, 31776169, 32594024
15. Slc1a7+Gls: listed by CellChatDB v2; Glutamate signalling; non-protein signaling; PMID 24155668, 31776169, 32594024
16. Slc1a7+Gls2: listed by CellChatDB v2; Glutamate signalling; non-protein signaling; PMID 24155668, 31776169, 32594024

Receptor: Grin1+Grin2d